RIOK1
Organism: Homo sapiens
Modification: phosphorylation
Protein name: Serine/threonine-protein kinase RIO1

Substrates and sites (the sources may list a subunit or partner of the modifying enzyme):
MYH9: Ser1943 [SIGNOR; PMID 39488790]